Polypeptide chain elongation in Paraburkholderia phytofirmans (strain DSM 17436 / LMG 22146 / PsJN) (Burkholderia phytofirmans)

Class: Protein biosynthesis

Member: Elongation factor P, gene efp (Bphyt_2891), UniProt B2SZU7
  Location: Cytoplasm
  Function: Involved in peptide bond synthesis. Stimulates efficient translation and peptide-bond synthesis on native or reconstituted 70S ribosomes in vitro. Probably functions indirectly by altering the affinity of the ribosome for aminoacyl-tRNA, thus increasing their reactivity as acceptors for peptidyl transferase.
  Evidence for the pathway: by sequence model
